VIL1 (villin 1)
Signalling relations curated in SPIKE. Organism: Homo sapiens.

Interacts with: PPP2CB (IP) [PMID 17353931]; TEX11 (IP) [PMID 16189514, 16713569]; PPM1B (Y2H) [PMID 17145710, 17353931]; JAK3 [PMID 1557373]